omega-Hydroxy-long-chain fatty acid
KEGG compound C21886

Properties
  Formula: C3H6O3R

Reactions
  Long-chain fatty acid + [Reduced NADPH---hemoprotein reductase] + Oxygen <=> omega-Hydroxy-long-chain fatty acid + [Oxidized NADPH---hemoprotein reductase] + H2O (R12072, EC 1.14.14.80)

Comment
  Generic compound in reaction hierarchy
